Pathway figure: Possible biosynthetic pathway of SRBs in S
Paper: Functional Analysis of P450 Monooxygenase SrrO in the Biosynthesis of Butenolide-Type Signaling Molecules in Streptomyces rochei. Aiko Teshima, et al. Biomolecules. 2020 Sep;10(9):1237. PMC7564063, F7

Caption: The possible biosynthetic pathway of SRBs in S. rochei. Me; methyl.
